MNXR143597: R06913

Reaction: H(+) + pyruvate + 3-methylsalicylaldehyde = 2-hydroxy-3-methylbenzylidenepyruvic acid + H2O
Mass and charge balanced.
Compounds:
- H(+) (MNXM1; mnx:PROTON), H, charge 1, SMILES [H+]
- pyruvate (MNXM23; chebi:15361), C3H3O3, charge -1, SMILES CC(=O)C(=O)[O-]
- 3-methylsalicylaldehyde (MNXM6827; chebi:20110), C8H8O2, charge 0, SMILES CC1=C(O)C(C=O)=CC=C1
- 2-hydroxy-3-methylbenzylidenepyruvic acid (MNXM739714; chebi:19603), C11H10O4, charge 0, SMILES CC1=CC=CC(/C=C/C(=O)C(=O)O)=C1O
- H2O (WATER; mnx:WATER), H2O, charge 0, SMILES [H]O[H]
EC numbers: 4.2.1.-

The same reaction in each source database:
- KEGG R06913: 2-Hydroxy-3-methylbenzalpyruvate + H2O <=> 3-Methylsalicylaldehyde + Pyruvate
- ModelSEED rxn04722 (R06913): H2O + 2-Hydroxy-3-methylbenzalpyruvate = Pyruvate + 3-Methylsalicylaldehyde
